Organism: Homo sapiens

Regulation collected from pathway and interaction resources:
FGF13 (Fibroblast growth factor 13) inhibits [this gene product] [HINT, SIGNOR; PMID 25232683, 36950384, 20679355]
CSNK2A1 (Casein kinase II subunit alpha) activates [this gene product] [SIGNOR; PMID 19064667]
CSNK2A2 (Casein kinase II subunit alpha') activates [this gene product] [SIGNOR; PMID 19064667]
CSNK2A3 (Casein kinase II subunit alpha 3) activates [this gene product] [SIGNOR; PMID 19064667]
CSNK2B (Casein kinase II subunit beta) activates [this gene product] [SIGNOR; PMID 19064667]
FGF11 (Fibroblast growth factor 11) inhibits [this gene product] [SIGNOR; PMID 20679355]
FGF12 (Fibroblast growth factor 12) inhibits [this gene product] [SIGNOR; PMID 20679355]
FGF14 (Fibroblast growth factor 14) inhibits [this gene product] [SIGNOR; PMID 20679355]
GSK3B (Glycogen synthase kinase-3 beta) inhibits [this gene product] [SIGNOR; PMID 32599005]
KDM1A (Lysine-specific histone demethylase 1A) inhibits [this gene product] [SPIKE; PMID 16140033]
NEDD4L (E3 ubiquitin-protein ligase NEDD4-like) inhibits [this gene product] [SIGNOR; PMID 23778145]
AR (Androgen receptor) regulates transcription of [this gene product] [HTRIdb; PMID 20610535]
KDM5C (Lysine-specific demethylase 5C) represses transcription of [this gene product] [SIGNOR; PMID 31691806]
RCOR1 (REST corepressor 1) represses transcription of [this gene product] [SIGNOR; PMID 10449787]
REST (RE1-silencing transcription factor) represses transcription of [this gene product] [SIGNOR; PMID 10449787]
Phosphorylation at Ser1112 by CSNK2B [SIGNOR; PMID 19064667]; CSNK2A1 [SIGNOR; PMID 19064667]; CSNK2A2 [SIGNOR; PMID 19064667]; CSNK2A3 [SIGNOR; PMID 19064667]
Phosphorylation at Ser1124 by CSNK2B [SIGNOR; PMID 19064667]; CSNK2A1 [SIGNOR; PMID 19064667]; CSNK2A2 [SIGNOR; PMID 19064667]; CSNK2A3 [SIGNOR; PMID 19064667]
Phosphorylation at Ser1126 by CSNK2B [SIGNOR; PMID 19064667]; CSNK2A1 [SIGNOR; PMID 19064667]; CSNK2A2 [SIGNOR; PMID 19064667]; CSNK2A3 [SIGNOR; PMID 19064667]
Phosphorylation at Thr1966 by GSK3B [SIGNOR; PMID 32599005]
Binding partners, no direction known: ARHGEF10L [HPRD, SPIKE; PMID 16169070, 17145710]; CALM1 [HINT, IntAct; PMID 25232683, 33770503]; CALM3 [HINT, IntAct; PMID 25232683, 36950384]; MPP3 [HPRD, SPIKE; PMID 16169070]; RNF130 [HPRD, SPIKE; PMID 16169070]

Intercellular roles and location: cell surface, extracellular, intracellular, ion channel, peripheral, plasma membrane, receptor, transmembrane, transporter

Target: SCN2A
Identifier: Q99250
Protein name: Sodium channel protein type 2 subunit alpha